Variant: ACVRL1 mutation
KEGG variant 94v1, Homo sapiens
Type: Loss of function
Gene: ACVRL1  activin A receptor like type 1

## Variations
* mutations; OmimVar: 601284

## Networks
* TGFB signaling (nt06507)

## Diseases
* Hereditary hemorrhagic telangiectasia (H00533)

## References
* Bernabeu C et al. Potential Second-Hits in Hereditary Hemorrhagic Telangiectasia. J Clin Med 9:E3571 (2020) PMID:33167572
